yclI to yclH operon
Bacillus subtilis 168, SubtiWiki

Genes in order:
1. yclI (BSU_03740): ABC transporter (membrane protein)
2. yclH (BSU_03730): ABC transporter (ATP-binding protein)

Activated by: yclJ
